Candidate Homo sapiens genes, from OCR of the figure and alias matching: IL6, TLR4, TLR2, PDK1, PTEN, MTOR, ULK1

Caption: The mechanism of how taurine relieves S. uberis infection by activating autophagy. From the above results, we infer that taurine enters the cells through transporters (TauT and PAT 1) to improve PTEN activity, promote the conversion of PIP3 to PIP2, and inhibit PI3K/Akt/mTOR signaling pathway, thereby attenuating the phosphorylation of ULK1 and ATG13 by mTOR, promoting the formation of ULK1-ATG13-FIP200 complex, and activating autophagy of MAC-T cells. S. uberis is recognized by both TLR2 and TLR4, internalizes into cells and may be ubiquitinated. Then, it is mediated by related receptor proteins into autophagosomes and fused with lysosomes to form autolysates. Finally, S. uberis is degraded and eliminated by proteases and hydrolases, which attenuates the stimulation to cells and reduces the activation of NF-κB, inhibits the secretion of inflammatory factors (such as TNF-α, IL-1β, and IL-6), and alleviates the excessive inflammatory response and damage caused by S. uberis infection.
Paper: Taurine Alleviates Streptococcus uberis-Induced Inflammation by Activating Autophagy in Mammary Epithelial Cells. Zhenglei Wang, et al. Front Immunol. 2021;12:631113. PMC7996097, F8
Pathway figure: Mechanism of how taurine relieves S
